THI2 (SGD:S000000444)
Organism: Saccharomyces cerevisiae S288C
Type: Gene Ontology causal activity model

Annotated activities:
- THI2 has RNA polymerase II cis-regulatory region sequence-specific DNA binding [direct assay: PMID 22404710]
- THI2 acts in positive regulation of transcription by RNA polymerase II [direct assay: PMID 19013460]
- THI2 acts in positive regulation of thiamine biosynthetic process [mutant phenotype: PMID 1551422]
- THI2 has zinc ion binding [automatically integrated combinatorial: PMID 30358795]
Other statements:
- THI2 (located in nucleus) [direct assay: PMID 16194233]